# Parkinsonism, Experimental
Organism: Homo sapiens
Source: DisGeNet, disease

Members (27):
- ALDH1A1, ALDH1A2, ATP13A2, ATP1A3, DCTN1, DDC, DRD2, GBA1, GDNF, GSR, HTRA2, LRRK2, MAPT, NGF, PARK7, PARP1, PDYN, PINK1, POLG, PRKCD, PRKN, PRKRA, PRL, SLC18A2, SLC30A10, SNCA, TH